osteoclast stimulatory transmembrane protein
KEGG ortholog K28664
Symbol: OCSTAMP

Genes in model organisms
* Homo sapiens (human): OCSTAMP
* Rattus norvegicus (rat): Ocstamp
